dpysl2b (ZFIN:ZDB-GENE-031105-1)
GO-CAM causal activity model. Organism: Danio rerio.

Annotated activities:
- dpysl2b acts causally upstream of or within axon regeneration [mutant phenotype: PMID 19962310]
- dpysl2b acts causally upstream of or within axonogenesis [genetic interaction: PMID 30034463]
Other statements:
- dpysl2b (located in cytosol) [direct assay: PMID 22139372]